Coenzyme A biosynthesis in Herpetosiphon aurantiacus (strain ATCC 23779 / DSM 785 / 114-95)

Class: Cofactor biosynthesis

Sub-pathway: CoA from (R)-pantothenate
Step 4 of 5: Phosphopantetheine adenylyltransferase, gene coaD (Haur_0740), UniProt A9AWY7, EC 2.7.7.3
  (R)-4'-phosphopantetheine + ATP + H(+) = 3'-dephospho-CoA + diphosphate [RHEA:19801]
  Cofactors: Mg(2+)
  Location: Cytoplasm
  Evidence for the pathway: by sequence model
